CAY10506
Mus musculus, Comparative Toxicogenomics Database, MeSH C580960

CAY10506 results in decreased expression of mRNA:
- Retn (PMID 23563205)
